RHEA:56092: (4Z,15Z)-bilirubin IXalpha + oxidized coenzyme F420-(gamma-L-Glu)(n) + H(+) = biliverdin IXalpha + reduced coenzyme F420-(gamma-L-Glu)(n)

Participants:
- (4Z,15Z)-bilirubin IXalpha [bilirubin(2−)]: CHEBI:57977; formula C33H34N4O6, charge -2; SMILES C=CC1=C(C)/C(=C/c2[nH]c(Cc3[nH]c(/C=C4\NC(=O)C(C)=C4C=C)c(C)c3CCC(=O)[O-])c(CCC(=O)[O-])c2C)NC1=O
- oxidized coenzyme F420-(gamma-L-Glu)(n): POLYMER:12939; formula C19H19N3O12P(C5H6NO3)n, charge (-3)(-1)n; polymer of CHEBI:133980
- H(+) [hydron]: CHEBI:15378; formula H, charge 1; SMILES [H+]
- biliverdin IXalpha [biliverdin(2−)]: CHEBI:57991; formula C33H32N4O6, charge -2; SMILES C=CC1=C(C)/C(=C/C2=N/C(=C\c3[nH]c(/C=C4\NC(=O)C(C)=C4C=C)c(C)c3CCC(=O)[O-])C(CCC(=O)[O-])=C2C)NC1=O
- reduced coenzyme F420-(gamma-L-Glu)(n): POLYMER:14378; formula C19H22N3O12P(C5H6NO3)n, charge (-2)(-1)n; polymer of CHEBI:139511
Status: approved, chemically balanced.

Enzymes curated in Swiss-Prot (2 proteins, 2 organisms):
- Mycobacterium tuberculosis (strain ATCC 25618 / H37Rv): Rv2074, F420H(2)-dependent biliverdin reductase (P9WLL7; experimental; PMID:27364382)
- Mycobacterium tuberculosis (strain CDC 1551 / Oshkosh): MT2134, F420H(2)-dependent biliverdin reductase (P9WLL6; by similarity)

Literature: PMID:27364382
